Curated chemical-gene interactions, Comparative Toxicogenomics Database
Organism: Homo sapiens

Effects on cell and tissue processes:
- the compound results in decreased angiogenesis, in Endothelial Cells, Cell Line (PMID 37951333)
- [the compound results in decreased angiogenesis] which results in decreased tube formation, in Endothelial Cells, Cell Line (PMID 37951333)
- the compound results in increased apoptotic process, in Endothelial Cells, Cell Line (PMID 37951333)
- the compound results in increased apoptotic process, in HT29 Cells (PMID 37951333)
- [the compound co-treated with Galactose] affects ATP metabolic process, in Hep G2 Cells (PMID 34563518)
- [the compound co-treated with Galactose] affects ATP metabolic process, in Brain, Cell Line, Tumor (PMID 35420333)
- [[the compound co-treated with Galactose] affects ATP metabolic process] which results in decreased abundance of Adenosine Triphosphate, in Hep G2 Cells (PMID 34563518)
- [[the compound co-treated with Galactose] affects ATP metabolic process] which results in increased abundance of Adenosine Triphosphate, in Brain, Cell Line, Tumor (PMID 35420333)
- the compound promotes the reaction [[Galactose affects ATP metabolic process] which results in increased abundance of Adenosine Triphosphate], in Brain, Cell Line, Tumor (PMID 35420333)
- [the compound co-treated with Galactose] results in decreased cellular metabolic process, in Hep G2 Cells (PMID 34563518)
- [the compound co-treated with Galactose] results in decreased cellular metabolic process, in Brain, Cell Line, Tumor (PMID 35420333)
- [the compound co-treated with Glucose] results in decreased cellular metabolic process, in Hep G2 Cells (PMID 34563518)
- [the compound co-treated with Glucose] results in decreased cellular metabolic process, in Brain, Cell Line, Tumor (PMID 35420333)
- the compound results in decreased cellular metabolic process, in Endothelial Cells, Cell Line (PMID 37951333)
- the compound results in decreased cellular metabolic process, in HT29 Cells (PMID 37951333)
- [the compound co-treated with Galactose] results in decreased cellular respiration, in Hep G2 Cells (PMID 34563518)
- [the compound co-treated with Galactose] results in decreased cellular respiration, in Brain, Cell Line, Tumor (PMID 35420333)
- [the compound co-treated with Glucose] results in decreased cellular respiration, in Hep G2 Cells (PMID 34563518)
- [the compound co-treated with Glucose] results in decreased cellular respiration, in Brain, Cell Line, Tumor (PMID 35420333)
- [the compound co-treated with Galactose] results in increased citrate synthase activity, in Brain, Cell Line, Tumor (PMID 35420333)
- [the compound co-treated with Glucose] results in increased citrate synthase activity, in Brain, Cell Line, Tumor (PMID 35420333)
- [[the compound co-treated with Glucose] results in increased citrate synthase activity] which results in increased abundance of Citric Acid, in Brain, Cell Line, Tumor (PMID 35420333)
- [the compound co-treated with Galactose] results in increased lactate dehydrogenase activity, in Brain, Cell Line, Tumor, Extracellular Fluid (PMID 35420333)
- [the compound co-treated with Glucose] results in increased lactate dehydrogenase activity, in Brain, Cell Line, Tumor, Extracellular Fluid (PMID 35420333)
- [the compound co-treated with Galactose] affects lactate metabolic process, in Hep G2 Cells (PMID 34563518)
- [[the compound co-treated with Galactose] affects lactate metabolic process] which results in increased abundance of Lactic Acid, in Hep G2 Cells (PMID 34563518)
- [the compound co-treated with Glucose] affects lactate metabolic process, in Hep G2 Cells (PMID 34563518)
- [[the compound co-treated with Glucose] affects lactate metabolic process] which results in increased abundance of Lactic Acid, in Hep G2 Cells (PMID 34563518)
- [the compound co-treated with Glucose] affects pyruvate metabolic process, in Brain, Cell Line, Tumor (PMID 35420333)
- [[the compound co-treated with Glucose] affects pyruvate metabolic process] which results in decreased abundance of Pyruvic Acid, in Brain, Cell Line, Tumor (PMID 35420333)
- the compound results in decreased tube formation, in Endothelial Cells, Cell Line (PMID 37951333)
- the compound results in decreased wound healing, spreading of cells, in Endothelial Cells, Cell Line (PMID 37951333)

Compound: 4-phenyl-5-(4-nitrocinnamoyl)-1,3,4-thiadiazolium-2-phenylamine (MeSH C116348)
